EXOSC2: innate immunity interactions
Curated in InnateDB. Organism: Homo sapiens.

AICDS physically associates with EXOSC2 (physical association). anti bait coimmunoprecipitation, B cell, Burkitt lymphoma cell line, PMID 21255825